C1rl (MGI:MGI:2660692)
GO-CAM causal activity model. Organism: Mus musculus.

Other statements:
- C1rl (located in extracellular region) [direct assay: PMID 12686506]